Relations of Homo sapiens CLIP3 in Comparative Toxicogenomics Database, through Pathway Commons
Gene-to-gene relations here were derived automatically, often by joining two papers through a shared chemical. They need not mean that one gene acts on the other.

CLIP3 has its expression controlled by NOG [PMID 27188386].
CLIP3 is affected by 5-aza-2'-deoxycytidine [PMID 23300844]; FR900359 [PMID 37730182]; Resveratrol [PMID 23557933]; acetylsalicylic acid [PMID 11906190]; bis(2-chloroethyl) sulfide [PMID 25102026]; bis(2-ethylhexyl) phthalate [PMID 31163220]; bisphenol A [PMID 29275510]; butanal [PMID 26079696]; cadmium atom [PMID 35301059]; cannabidiol [PMID 31801206]; carbamazepine [PMID 25979313]; chlorpyrifos [PMID 16790487]; cisplatin [PMID 23300844]; cobalt dichloride [PMID 19320972]; cyfluthrin [PMID 16790487]; dorsomorphin [PMID 27188386]; niclosamide [PMID 36318118]; paracetamol [PMID 22230336, 33387578]; sodium arsenite [PMID 34032870]; temozolomide [PMID 31758290]; trichostatin A [PMID 24935251, 26272509, 27188386]; urethane [PMID 28818685]; valproic acid [PMID 23179753, 25979313, 26272509, 27188386, 29154799].